CTDSPL2: pathway-derived functional interactions
Reactome functional interaction network. Organism: Homo sapiens.

CTDSPL2 is acted on by [expression control] E2F1, E2F4.